Pathway figure: Phenotypical, functional and transcriptomic comparison of two modified methods of hepatocyte differentiation from human induced pluripotent stem cells
Paper: Phenotypical, functional and transcriptomic comparison of two modified methods of hepatocyte differentiation from human induced pluripotent stem cells. Rong Li, et al. Biomed Rep. 2022 May;16(5):43. PMC8972237, F7
Candidate Homo sapiens genes, from OCR of the figure and alias matching: NOTUM, CES1, POR, SOST, BAMBI, RYK, INVS, ARC, SIAH1, APC, RHOD, SKP1, CUL1, SMAD3, NLK
Candidate Mus musculus genes, from OCR of the figure and alias matching: Notum, Por, Sost, pcp, Bambi, Ryk, Invs, Arc, Apc, Rhod, Skp1, Cul1, Smad3, Nlk, Myc

Caption: Wnt signaling pathway. Differentially expressed genes identified between the two differentiation methods are highlighted with red stars.
